Module: Polyamine biosynthesis, arginine => ornithine => putrescine
KEGG module M00134
Class: Pathway modules > Amino acid metabolism > Polyamine biosynthesis

## Reaction steps
Step 1: L-Arginine => L-Ornithine. L-Arginine + H2O <=> L-Ornithine + Urea (R00551, EC 3.5.3.1); catalysed by arginase (rocF, arg, K01476). Genes: human ARG1, ARG2; budding yeast CAR1; Arabidopsis ARGAH2, ARGAH1. Alternatively: L-Arginine + 2 H2O <=> L-Ornithine + CO2 + 2 Ammonia (R13308, EC 3.5.3.27); catalysed by arginine dihydrolase (argZ, K27545).
Step 2: L-Ornithine => Putrescine. L-Ornithine <=> Putrescine + CO2 (R00670, EC 4.1.1.17); catalysed by ornithine decarboxylase (ODC1, speC, K01581). Genes: human ODC1; budding yeast SPE1; E. coli speF, speC.

## Required orthologs, block by block
Step 1: arginase (rocF, arg, K01476) or arginine dihydrolase (argZ, K27545)
Step 2: ornithine decarboxylase (ODC1, speC, K01581)

## Logical definition
K01476,K27545 K01581

## Organisms with the complete set
* 2036 genomes: Bacteria 926, Animals 767, Fungi 190, Plants 124, Protists 28, Archaea 1
* Including Homo sapiens (human), Mus musculus (house mouse), Drosophila melanogaster (fruit fly), Caenorhabditis elegans (nematode), Saccharomyces cerevisiae (budding yeast)

## Pathways
* Arginine and proline metabolism (map00330)
* Metabolic pathways (map01100)
